OptFlux repository model iOD907: genome-scale metabolic model of Kluyveromyces lactis NRRL Y-1140

The model has 2180 reactions, 2338 metabolites and 893 genes. Metabolites by compartment: cytoplasmic 1408, mitochondrial 451, extracellular 336, plasma_membrane 80, endoplasmic_reticulum 63.

Subsystems (reactions, genes):
- Transporters pathway: 760, 262
- Exchange and demand reactions: 313, 0
- Reactions with no subsystem: 83, 109
- Fatty acid biosynthesis: 76, 7
- Purine metabolism: 65, 46
- Pyrimidine metabolism: 60, 27
- Glycerophospholipid metabolism: 33, 24
- Cysteine and methionine metabolism: 27, 21
- Fatty acid metabolism: 22, 8
- Tyrosine metabolism: 22, 11
- Arginine and proline metabolism: 21, 22
- N-Glycan biosynthesis: 18, 10
- Phenylalanine, tyrosine and tryptophan biosynthesis: 18, 14
- Sphingolipid metabolism: 18, 13
- Nicotinate and nicotinamide metabolism: 18, 11
- Biosynthesis of unsaturated fatty acids: 18, 7
- Ubiquinone and other terpenoid-quinone biosynthesis: 17, 5
- Aminoacyl-tRNA biosynthesis: 16, 30
- N-Glycan biosynthesis and Various types of N-glycan biosynthesis: 15, 10
- Fatty acid elongation: 14, 3
- Steroid biosynthesis: 13, 9
- Histidine metabolism: 13, 9
- Starch and sucrose metabolism: 13, 18
- Riboflavin metabolism: 12, 15
- Folate biosynthesis: 12, 7
- Inositol phosphate metabolism: 12, 14
- Porphyrin and chlorophyll metabolism: 11, 9
- Terpenoid backbone biosynthesis: 11, 8
- Pantothenate and CoA biosynthesis: 10, 8
- Pyruvate metabolism: 10, 12
- Valine, leucine and isoleucine biosynthesis: 10, 6
- Citrate cycle (TCA cycle): 10, 12
- Amino sugar and nucleotide sugar metabolism: 9, 12
- Lysine biosynthesis: 9, 4
- Glycerolipid metabolism: 9, 17
- Glycine, serine and threonine metabolism: 9, 19
- Biosynthesis of unsaturated fatty acids and Fatty acid biosynthesis: 8, 4
- Valine, leucine and isoleucine degradation: 8, 3
- Thiamine metabolism: 7, 6
- Glycolysis / Gluconeogenesis: 7, 13
- Vitamin B6 metabolism: 7, 5
- Lysine degradation: 7, 11
- alpha-Linolenic acid metabolism: 6, 2
- Propanoate metabolism: 6, 7
- Selenocompound metabolism: 6, 8
- Fructose and mannose metabolism: 6, 8
- Glutathione metabolism: 6, 11
- Carbon fixation pathways in prokaryotes and One carbon pool by folate: 6, 2
- Folate biosynthesis and One carbon pool by folate: 6, 1
- Pentose phosphate pathway: 6, 5
- Drug metabolism - cytochrome P450: 5, 6
- Biomass Pathway: 5, 2
- Glyoxylate and dicarboxylate metabolism: 5, 3
- Methane metabolism: 5, 9
- Cysteine and methionine metabolism and Glycine, serine and threonine metabolism and Lysine biosynthesis: 4, 3
- Glucosinolate biosynthesis and Valine, leucine and isoleucine biosynthesis and Valine, leucine and isoleucine degradation: 4, 1
- Sulfur metabolism: 4, 5
- Glycolysis / Gluconeogenesis and Pyruvate metabolism: 4, 5
- Alanine, aspartate and glutamate metabolism and Butanoate metabolism and Tyrosine metabolism: 4, 2
- Galactose metabolism: 4, 7
- Spontaneous: 4, 2
- beta-Alanine metabolism: 4, 6
- Amino sugar and nucleotide sugar metabolism and Fructose and mannose metabolism: 4, 4
- Metabolism of xenobiotics by cytochrome P450 and Spontaneous: 4, 0
- Alanine, aspartate and glutamate metabolism and Arginine and proline metabolism: 4, 3
- One carbon pool by folate: 4, 4
- Arachidonic acid metabolism: 4, 1
- Lipoic acid metabolism: 4, 2
- Glycerolipid metabolism and Glycerophospholipid metabolism: 3, 6
- Biotin metabolism: 3, 2
- Cysteine and methionine metabolism and Sulfur metabolism: 3, 5
- Pentose and glucuronate interconversions: 3, 3
- Carbon fixation in photosynthetic organisms: 3, 4
- C5-Branched dibasic acid metabolism and Valine, leucine and isoleucine biosynthesis: 3, 3
- Amino sugar and nucleotide sugar metabolism and Galactose metabolism: 3, 3
- Ether lipid metabolism: 3, 1
- Alanine, aspartate and glutamate metabolism and Purine metabolism: 3, 3
- Purine metabolism and Sulfur metabolism: 3, 3
- Lysine biosynthesis and Lysine degradation: 3, 3
- Alanine, aspartate and glutamate metabolism and Pyrimidine metabolism: 3, 3
- Glycine, serine and threonine metabolism and Methane metabolism: 3, 3
- Caprolactam degradation and Phenylalanine metabolism: 2, 2
- Alanine, aspartate and glutamate metabolism and Cyanoamino acid metabolism and Nitrogen metabolism: 2, 3
- Citrate cycle (TCA cycle) and Glycolysis / Gluconeogenesis and Pyruvate metabolism: 2, 3
- Glucosinolate biosynthesis and Pantothenate and CoA biosynthesis and Valine, leucine and isoleucine biosynthesis and Valine, leucine and isoleucine degradation: 2, 1
- Caprolactam degradation: 2, 5
- Glycine, serine and threonine metabolism and Glyoxylate and dicarboxylate metabolism: 2, 2
- Phenylalanine metabolism: 2, 2
- Carbon fixation in photosynthetic organisms and Methane metabolism: 2, 2
- Fructose and mannose metabolism and Glycolysis / Gluconeogenesis and Pentose phosphate pathway: 2, 2
- Glyoxylate and dicarboxylate metabolism and Nitrogen metabolism: 2, 3
- Lysine biosynthesis and Pyruvate metabolism: 2, 2
- Pyruvate metabolism and Valine, leucine and isoleucine biosynthesis: 2, 2
- Pantothenate and CoA biosynthesis and beta-Alanine metabolism: 2, 2
- D-Arginine and D-ornithine metabolism: 2, 3
- Pentose phosphate pathway and Purine metabolism: 2, 6
- Propanoate metabolism and beta-Alanine metabolism: 2, 2
- Phenylalanine metabolism and Styrene degradation: 2, 2
- Glutathione metabolism and Pentose phosphate pathway: 2, 2
- Carbon fixation pathways in prokaryotes and Glutathione metabolism: 2, 2
- Arginine and proline metabolism and Non enzymatic: 2, 0
- Non enzymatic and Steroid biosynthesis: 2, 0
- Histidine metabolism and Non enzymatic: 2, 0
- Glutathione metabolism and Spontaneous: 2, 0
- Cysteine and methionine metabolism and Glycine, serine and threonine metabolism: 2, 3
- Alanine, aspartate and glutamate metabolism and Arginine and proline metabolism and D-Glutamine and D-glutamate metabolism and Nitrogen metabolism: 2, 6
- Alanine, aspartate and glutamate metabolism and Nitrogen metabolism: 2, 3
- Butanoate metabolism and Citrate cycle (TCA cycle) and Glycolysis / Gluconeogenesis and Pyruvate metabolism: 2, 5
- Various types of N-glycan biosynthesis: 2, 2
- Amino sugar and nucleotide sugar metabolism and Galactose metabolism and Glycolysis / Gluconeogenesis and Starch and sucrose metabolism: 2, 2
- Selenocompound metabolism and Spontaneous: 2, 0
- Folate biosynthesis and Spontaneous: 2, 1
- Alanine, aspartate and glutamate metabolism and Butanoate metabolism: 2, 4
- Geraniol degradation: 2, 2
- Limonene and pinene degradation: 2, 1
- Carbon fixation pathways in prokaryotes and Citrate cycle (TCA cycle) and Glyoxylate and dicarboxylate metabolism: 2, 2
- Sesquiterpenoid and triterpenoid biosynthesis: 2, 2
- Glycerophospholipid metabolism and Glycine, serine and threonine metabolism: 2, 1
- Glycine, serine and threonine metabolism and Valine, leucine and isoleucine biosynthesis: 2, 1
- Carbon fixation in photosynthetic organisms and Carbon fixation pathways in prokaryotes and Citrate cycle (TCA cycle) and Glyoxylate and dicarboxylate metabolism and Methane metabolism and Pyruvate metabolism: 2, 3
- Citrate cycle (TCA cycle) and Glyoxylate and dicarboxylate metabolism: 2, 2
- Carbon fixation in photosynthetic organisms and Glycolysis / Gluconeogenesis: 2, 4
- Carbon fixation in photosynthetic organisms and Pentose phosphate pathway: 2, 2
- Alanine, aspartate and glutamate metabolism and Carbon fixation in photosynthetic organisms: 2, 2
- Primary bile acid biosynthesis: 2, 2
- One carbon pool by folate and Purine metabolism: 2, 3
- Glycine, serine and threonine metabolism and Glyoxylate and dicarboxylate metabolism and Methane metabolism: 2, 1
- Glycerolipid metabolism and Methane metabolism: 1, 1
- Aminobenzoate degradation and Benzoate degradation and Butanoate metabolism and Carbon fixation pathways in prokaryotes and Fatty acid metabolism and Lysine degradation and Tryptophan metabolism: 1, 1
- Carbon fixation pathways in prokaryotes and Methane metabolism and One carbon pool by folate: 1, 2
- Arginine and proline metabolism and Atrazine degradation: 1, 1
- Carbon fixation in photosynthetic organisms and Citrate cycle (TCA cycle) and Glycolysis / Gluconeogenesis and Pyruvate metabolism: 1, 1
- Spontaneous and Tropane, piperidine and pyridine alkaloid biosynthesis: 1, 0
- Phenylalanine metabolism and Phenylalanine, tyrosine and tryptophan biosynthesis and Tropane, piperidine and pyridine alkaloid biosynthesis: 1, 4
- Isoquinoline alkaloid biosynthesis and Novobiocin biosynthesis and Phenylalanine, tyrosine and tryptophan biosynthesis and Tyrosine metabolism and Ubiquinone and other terpenoid-quinone biosynthesis: 1, 4
- Carbon fixation pathways in prokaryotes and Propanoate metabolism and beta-Alanine metabolism: 1, 1
- Carbon fixation in photosynthetic organisms and Glycolysis / Gluconeogenesis and Purine metabolism and Pyruvate metabolism: 1, 1
- Retinol metabolism: 1, 8
- Drug metabolism - other enzymes: 1, 2
- Glycerophospholipid metabolism and Inositol phosphate metabolism: 1, 1
- Glycerolipid metabolism and Glycine, serine and threonine metabolism and Glyoxylate and dicarboxylate metabolism: 1, 0
- Citrate cycle (TCA cycle) and Glycolysis / Gluconeogenesis and Pyruvate metabolism and Valine, leucine and isoleucine degradation: 1, 1
- Butanoate metabolism and Synthesis and degradation of ketone bodies and Terpenoid backbone biosynthesis and Valine, leucine and isoleucine degradation: 1, 1
- Biosynthesis of unsaturated fatty acids and Fatty acid elongation: 1, 1
- Spontaneous and Valine, leucine and isoleucine biosynthesis: 1, 1
- Benzoxazinoid biosynthesis and Phenylalanine, tyrosine and tryptophan biosynthesis: 1, 1
- Non enzymatic and Sulfur metabolism: 1, 0
- Cysteine and methionine metabolism and One carbon pool by folate: 1, 1
- Arginine and proline metabolism and Cysteine and methionine metabolism: 1, 1
- Cyanoamino acid metabolism: 1, 2
- Aminoacyl-tRNA biosynthesis and Porphyrin and chlorophyll metabolism: 1, 2
- Carbon fixation in photosynthetic organisms and Pentose and glucuronate interconversions and Pentose phosphate pathway: 1, 1
- Carbon fixation pathways in prokaryotes and Citrate cycle (TCA cycle): 1, 1
- Steroid hormone biosynthesis: 1, 1
- Glycine, serine and threonine metabolism and Porphyrin and chlorophyll metabolism: 1, 1
- Arginine and proline metabolism and Cysteine and methionine metabolism and Glutathione metabolism: 1, 1
- Glycolysis / Gluconeogenesis and Methane metabolism: 1, 1
- Carbon fixation pathways in prokaryotes and Propanoate metabolism and Pyruvate metabolism and Tetracycline biosynthesis: 1, 1
- Fructose and mannose metabolism and Glycolysis / Gluconeogenesis and Methane metabolism and Pentose phosphate pathway: 1, 2
- Carbon fixation pathways in prokaryotes and Citrate cycle (TCA cycle) and Pyruvate metabolism: 1, 1
- Butirosin and neomycin biosynthesis and Streptomycin biosynthesis: 1, 1
- Carbon fixation pathways in prokaryotes and Glycolysis / Gluconeogenesis and Methane metabolism: 1, 2
- Carbon fixation pathways in prokaryotes and Citrate cycle (TCA cycle) and Propanoate metabolism: 1, 2
- Amino sugar and nucleotide sugar metabolism and Starch and sucrose metabolism: 1, 1
- One carbon pool by folate and Pyrimidine metabolism: 1, 1
- Citrate cycle (TCA cycle) and Propanoate metabolism: 1, 2
- Alanine, aspartate and glutamate metabolism: 1, 1
- Alanine, aspartate and glutamate metabolism and Amino sugar and nucleotide sugar metabolism: 1, 1
- Carotenoid biosynthesis and Sesquiterpenoid and triterpenoid biosynthesis: 1, 1
- Glycine, serine and threonine metabolism and Phenylalanine, tyrosine and tryptophan biosynthesis: 1, 1
- Arginine and proline metabolism and Cysteine and methionine metabolism and Glutathione metabolism and beta-Alanine metabolism: 1, 2
- Inositol phosphate metabolism and Streptomycin biosynthesis: 1, 1
- Benzoate degradation and Butanoate metabolism and Carbon fixation pathways in prokaryotes and Fatty acid metabolism and Glyoxylate and dicarboxylate metabolism and Lysine degradation and Propanoate metabolism and Pyruvate metabolism and Synthesis and degradation of ketone bodies and Terpenoid backbone biosynthesis and Tryptophan metabolism and Valine, leucine and isoleucine degradation: 1, 1
- Carbon fixation in photosynthetic organisms and Fructose and mannose metabolism and Glycolysis / Gluconeogenesis and Inositol phosphate metabolism: 1, 1
- Ascorbate and aldarate metabolism and Inositol phosphate metabolism: 1, 1
- Glycine, serine and threonine metabolism and Glycolysis / Gluconeogenesis and Methane metabolism: 1, 4
- Streptomycin biosynthesis: 1, 2
- Glycine, serine and threonine metabolism and One carbon pool by folate: 1, 1
- Phosphonate and phosphinate metabolism: 1, 1
- Phosphonate and phosphinate metabolism and Sphingolipid metabolism: 1, 0
- Glycolysis / Gluconeogenesis and Pentose phosphate pathway: 1, 1
- Non enzymatic and Porphyrin and chlorophyll metabolism: 1, 0
- Amino sugar and nucleotide sugar metabolism and Galactose metabolism and Pentose and glucuronate interconversions and Starch and sucrose metabolism: 1, 1
- Tryptophan metabolism: 1, 2
- Arginine and proline metabolism and Glutathione metabolism: 1, 1
- Glyoxylate and dicarboxylate metabolism and Pyruvate metabolism: 1, 1
- Arginine and proline metabolism and beta-Alanine metabolism: 1, 2
- Pyrimidine metabolism and Starch and sucrose metabolism: 1, 1
- Alanine, aspartate and glutamate metabolism and Arginine and proline metabolism and Glyoxylate and dicarboxylate metabolism and Nitrogen metabolism: 1, 1
- Glyoxylate and dicarboxylate metabolism and Non enzymatic: 1, 0
- Toluene degradation: 1, 2
- Carbon fixation in photosynthetic organisms and Pyruvate metabolism: 1, 1
- Butanoate metabolism and Carbon fixation pathways in prokaryotes and Fatty acid metabolism and Lysine degradation and Tryptophan metabolism: 1, 2
- Other types of O-glycan biosynthesis: 1, 5
- Alanine, aspartate and glutamate metabolism and Arginine and proline metabolism and D-Glutamine and D-glutamate metabolism and Nitrogen metabolism and Taurine and hypotaurine metabolism: 1, 2
- Cyanoamino acid metabolism and Glycine, serine and threonine metabolism and Glyoxylate and dicarboxylate metabolism and Methane metabolism and One carbon pool by folate: 1, 2
- Methane metabolism and Non enzymatic: 1, 0
- Cyanoamino acid metabolism and Glyoxylate and dicarboxylate metabolism and Methane metabolism and One carbon pool by folate: 1, 2
- Amino sugar and nucleotide sugar metabolism and Glycolysis / Gluconeogenesis and Pentose phosphate pathway and Starch and sucrose metabolism: 1, 1
- Ascorbate and aldarate metabolism and Pentose and glucuronate interconversions: 1, 2
- Non enzymatic: 1, 0

Biomass reaction Biomass (BiomassEquation): 5.3e-05 C01194 1-Phosphatidyl-D-myo-inositol [cytoplasmic] + 59.276 C00001 H2O [cytoplasmic] + 1e-06 C00051 Glutathione [cytoplasmic] + 1e-06 C00032 Heme [mitochondrial] + 4.5e-05 C00350 Phosphatidylethanolamine [cytoplasmic] + 6e-06 C00157 Phosphatidylcholine [cytoplasmic] + 0.0234 C01083 alpha,alpha-Trehalose [cytoplasmic] + 0.00099 C00255 Riboflavin [cytoplasmic] + 0.0015 C05437 Zymosterol [cytoplasmic] + 1e-06 C00003 NAD+ [cytoplasmic] + 1e-06 C00101 Tetrahydrofolate [cytoplasmic] + 1e-06 C00575_3',5'-Cyclic AMP_C10H12N5O6P [cytoplasmic] + 6.6e-05 C00422 Triacylglycerol [cytoplasmic] + 1e-06 C00016 FAD [cytoplasmic] + 1.7e-05 C02737 Phosphatidylserine [cytoplasmic] + 1e-06 C03028_Thiamin triphosphate_C12H20N4O10P3S [cytoplasmic] + 1e-06 C00461 Chitin (C8H13NO5)n [cytoplasmic] + 1e-06 C00010 CoA [cytoplasmic] + 0.0007 C01694 Ergosterol [cytoplasmic] + 6e-06 C00416 Phosphatidate [cytoplasmic] + 0.02 C00059 Sulfate [cytoplasmic] + 59.276 C00002 ATP [cytoplasmic] + 0.5185 C00718 Amylose (C6H10O5)n [cytoplasmic] + 0.570048 C00464_Mannan [cytoplasmic] + 1.3744 C00965 1,3-beta-D-Glucan (C6H10O5)n [cytoplasmic] + C00017 Protein C2H4NO2R(C2H2NOR)n [cytoplasmic] + 0.003752 C00360 dAMP [cytoplasmic] + 0.002367 C00362 dGMP [cytoplasmic] + 0.002374 C00239 dCMP [cytoplasmic] + 0.003752 C00364 dTMP [cytoplasmic] + 0.0454 C00144 GMP [cytoplasmic] + 0.0536 C00020 AMP [cytoplasmic] + 0.0339 C00055 CMP [cytoplasmic] + 0.0524 C00105 UMP [cytoplasmic] => 59.305 C00009 Orthophosphate [cytoplasmic] + Biomass_Biomass [extracellular] + 59.276 C00008 ADP [cytoplasmic]